Organism: Homo sapiens
Assembly: Heterodimer

Components:
KLRC1 (NKG2-A/NKG2-B type II integral membrane protein, UniProt P26715), 1 copy
KLRD1 (Natural killer cells antigen CD94, UniProt Q13241), 1 copy

Ligands: HLA-E (P13747)
PDB structures: 3bdw
Evidence: physical interaction evidence used in manual assertion (ECO:0000353); intact:EBI-14034306
References: PMID 18448674

Complex: CD94-NKG2A natural killer receptor complex
Complex Portal accession: CPX-2502
Also called: KLRC1-KLRD1 compex

C-type lectin inhibitory receptor present on natural killer (NK) cells and a subset of T cells. Binds the HLA-E class I histocompatibility antigen molecule, specifically the peptide-bound HLA-E-B2M heterotrimeric complex, resulting in a suppression of the activation of signaling processes and the inhibition of NK cell-mediated cytolysis. The interaction of CD94-NKG2A with HLA-E is a central mechanism by which NK cells indirectly monitor the expression of other MHC class I molecules within a target cell.

Properties: Form an asymmetric dimer interface in which the invariant KLRD1 chain plays a more dominant role in interacting with HLA-E in comparison to the variable NKG2A chain.

Gene Ontology: plasma membrane (GO:0005886); MHC class Ib protein binding, via antigen binding groove (GO:0023030); MHC class Ib receptor activity (GO:0032394); regulation of natural killer cell activation (GO:0032814); receptor complex (GO:0043235)